Curated chemical-gene interactions, Comparative Toxicogenomics Database
Organism: Rattus

The compound results in increased expression of mRNA:
- GAD1 (PMID 14622157)

Compound: Levodopa (MeSH D007980)
